# cg1340 regulon

Organism: Corynebacterium glutamicum ATCC 13032
Source: CoryneRegNet 7

Repressed targets (6):
Operon starting at cg1345
  - narJ (cg1342): experimental, PMID 18296524, 24142248
  - narG (cg1344): experimental, PMID 18296524, 24142248
  - narI (cg1341): experimental, PMID 18296524, 24142248
  - narH (cg1343): experimental, PMID 18296524, 24142248
  - narK (cg1345): site taattaaata, experimental, PMID 18296524, 24142248
- hmp (cg3141): site tatttaatta, experimental, PMID 18296524, 24142248

Targets with both effects (1):
- cg1340: site tatttaatta, experimental, PMID 18296524, 24142248; experimental, PMID 18296524, 24142248
